EC 1.13.11.27: 4-hydroxyphenylpyruvate dioxygenase (BRENDA) (part 9 of 9)
Reaction: 4-hydroxyphenylpyruvate + O2 = homogentisate + CO2

Purification:
- at 5°C or below; Streptomyces avermitilis [Johnson-Winters 2005]
- immobilized metal affinity chromatography; Arabidopsis thaliana [Dayan 2009]
- partial; Echinochloa crus-galli [Lin 2002]
- Q Sepharose anion exchange column, Sephacryl S-200 gel filtration; Arabidopsis thaliana [Purpero 2006]
- recombinant enzyme 15fold from Escherichia coli by anion-exchange and hydrophobic interaction chromatography, and gel filtration; Homo sapiens [Lin 2013]
- recombinant enzyme expressed in Escherichia coli; Pseudomonas sp., Daucus carota [Serre 1999, Garcia 2000]
- recombinant enzyme, using Co2+-affinity chromatography; Sphingobium sp. [Liu 2020]
- recombinant His-tagged enzyme from Escherichia coli strain BL21(DE3) by nickel affinity chromatography and ultrafiltration; Arabidopsis thaliana [Wang 2015a, Wang 2016, Wang 2015b]
- recombinant His6-tagged enzyme from Escherichia coli strain BL21(DE3) by nickel affinity chromatography; Arabidopsis thaliana [Rocaboy-Faquet 2014]
- recombinant His6-tagged enzyme from Escherichia coli strain BL21(DE3) by nickel affinity chromatography and ultrafiltration; Homo sapiens [Xu 2014, Xu 2015]
- recombinant wild-type and mutant enzymes by ammonium sulfate fractionation, anion exchange chromatography, and gel filtration; Streptomyces avermitilis [Shah 2013]
- recombinant wild-type and mutant enzymes from Escherichia coli strain BL21(DE3) by ammonium sulfate fractionation, anion exchange chromatography, and gel filtration; Streptomyces avermitilis [Shah 2011]

Application:
- agriculture (4-hydroxyphenylpyruvate dioxygenase is one of the most promising target sites for herbicide discovery); Arabidopsis thaliana [Wang 2015b]
- agriculture (overexpression of enzyme in Nicotiana tabacum, transgenic plants have a 10-fold higher resistance to the bleaching herbicide sulcotrione, transgenic seeds have an up to two-fold enhanced level of vitamin E without change in the ratio of gamma-tocopherol and gamma-tocotrienol. Level of plastoquinone is enhanced in leaves of transgenic lines during leaf senescence); Hordeum vulgare [Falk 2003]
- agriculture (plant 4-hydroxyphenylpyruvate dioxygenase (HPPD) is the molecular target of a range of commercial synthetic beta-triketone herbicides Their mode of action is based on an irreversible inhibition of HPPD); Arabidopsis thaliana [Rocaboy-Faquet 2014]
- agriculture (the enzyme is a target for herbicides, e.g. triketone inhibitors); Arabidopsis thaliana [Moran 2014]
- agriculture analysis of two waterhemp populations resistant to p-hydroxyphenylpyruvate-dioxygenase herbicides shows that the HPPD-resistance trait is polygenic. The number of genes involved with the herbicide resistance increase at higher herbicide rates, indicating at least one dominant allele at each major locus is required to confer HPPD herbicide resistance in waterhemp; Amaranthus tuberculatus [Kohlhase 2018]
- diagnostics the enzyme can be used for enzyme-based sensors for monitoring herbicides used in agriculture, i.e. mesotrione. Compared to the standard sensors, biosensors have assorted advantages, such as practicality, quick response, low cost, and high sensitivity. A nanobiosensor is developed based on HPPD for mesotrione detection; Homo sapiens [Garcia 2015]
- drug development (4-hydroxyphenylpyruvate dioxygenase (HPPD), an essential enzyme in tyrosine catabolism, is an important target for treating type I tyrosinemia); Homo sapiens [Xu 2015]
- drug development (4-hydroxyphenylpyruvate dioxygenase is one of the most promising target sites for herbicide discovery); Arabidopsis thaliana [Wang 2015b]
- drug development (plant 4-hydroxyphenylpyruvate dioxygenase (HPPD) is the molecular target for development of specific inhibitors); Arabidopsis thaliana [Rocaboy-Faquet 2014]
- drug development (the enzyme is a target for inhibitor and herbicide development); Arabidopsis thaliana [Moran 2014]
- drug development (the enzyme is an important target for treating type I tyrosinemia and alkaptonuria due to its significant role in tyrosine catabolism); Homo sapiens [Xu 2014]
- drug development (the human enzyme is a target for drug development in treatment of type 1 tyrosinemia, alkaptonuria, and hawkinsinuria, overvuew); Homo sapiens [Moran 2014]
- environmental protection the enzyme can be used for enzyme-based sensors for monitoring herbicides used in agriculture, i.e. mesotrione. Compared to the standard sensors, biosensors have assorted advantages, such as practicality, quick response, low cost, and high sensitivity. A nanobiosensor is developed based on HPPD for mesotrione detection; Homo sapiens [Garcia 2015]
- medicine (4-hydroxyphenylpyruvate dioxygenase (HPPD), an essential enzyme in tyrosine catabolism, is an important target for treating type I tyrosinemia); Homo sapiens [Xu 2015]
- medicine (HPD is highly expressed in lung cancer and expression correlates with poor prognosis in lung cancer patients. Suppressed HPD expression is sufficient to decrease oxidative pentose phosphate pathway flux, leading to reduced RNA biosynthesis and enhanced reactive oxygen species level, attenuated cancer cell proliferation, and tumor growth); Homo sapiens [Shan 2019]
- medicine (compounds N-(4-methoxyphenyl)-7-nitro-2,1,3-benzoxadiazol-4-amine and 3-(2-bromo-4-methylphenyl)-6-(5-hydroxy-1-methyl-1H-pyrazole-4-carbonyl)-2-methylquinazolin-4(3H)-one can be potentially useful for the treatment of type I tyrosinemia and other diseases with defects in tyrosine degradation); Homo sapiens [Xu 2014]
- medicine (mechanism of binding of the inhibitor 2-[2-nitro-4-(trifluoromethyl)benzoyl]-1,3-cyclohexanedione used to treat type I tyrosinemia. Enzyme-Fe(II)-inhibitor complex does not oxidize, dissociation rate constant is essentially zero); Streptomyces avermitilis [Kavana 2003]

Names used:
- 4-HPPD; Pseudomonas fluorescens, Setaria faberi, Shewanella oneidensis, Homo sapiens [Borowski 2004, Grossmann 2007, Turick 2009, Lin 2013]
- 4-hydroxyphenylpyruvare dioxygenase; Coptis japonica var. dissecta [Liang 2008]
- 4-hydroxyphenylpyruvate dioxygenase; Pseudomonas fluorescens, Shewanella oneidensis, Salvia miltiorrhiza, Vitis vinifera x Vitis vinifera, Vitis vinifera x Vitis riparia [Molchanov 2009, He 2009, Turick 2009, Xiao 2009, Battilana 2009]
- ASJ32_19370 Aeromonas salmonicida subsp. salmonicida HPPD Aeromonas salmonicida subsp. salmonicida; Aeromonas salmonicida [Qiao 2019]
- At-HPPD; Arabidopsis thaliana [Crowell 2008]
- AtHPPD; Arabidopsis thaliana [Wang 2015a, Wang 2016]
- AvHPPD-03; Avena sativa [Kramer 2014]
- HPD; Streptomyces avermitilis, Vitis vinifera x Vitis vinifera, Vitis vinifera x Vitis riparia, Arabidopsis thaliana, Homo sapiens [Gunsior 2004, Battilana 2009, Rocaboy-Faquet 2014, Moran 2014, Salerno 2014, Xu 2014, Xu 2015, Wang 2015a, Wang 2016, Silva 2015, Shan 2019, Lin 2019a]
- hpdA; Sinorhizobium meliloti [Loprasert 2007]
- HPPD; Streptomyces avermitilis, Arabidopsis thaliana, Pseudomonas fluorescens, uncultured soil bacterium, Streptomyces coelicolor, Coptis japonica var. dissecta, Daucus carota, Paracoccidioides brasiliensis, Homo sapiens, Avena sativa, Rattus norvegicus, Sus scrofa, Medicago sativa, Vibrio splendidus [Johnson-Winters 2005, Purpero 2006, Dufourmantel 2007, Lederer 2005, Lee 2008, Yang 2007, Dayan 2007, Molchanov 2009, Liang 2008, He 2009, Dayan 2009, Shah 2011, Shah 2013, Raspail 2011, Bally 2011, Rocaboy-Faquet 2014, Moran 2014, Salerno 2014, Xu 2014, Xu 2015, Garcia 2015, Kramer 2014, Wang 2015a, Wang 2016, Wojcik 2014]
- HPPD; further papers [Silva 2015, Wang 2015b, Chiari 2015, Jiang 2017, Lin 2019a, Fu 2019, Liang 2018]
- MsHPPD; Medicago sativa [Jiang 2017]
- p-hydroxyphenyl pyruvate dioxygenase; Pseudomonas fluorescens [Bally 2011]
- p-hydroxyphenylpyruvate dioxygenase; Arabidopsis thaliana, Medicago sativa [Dayan 2009, Jiang 2017]
- Pt_Hpd; Picrophilus torridus [Frick 2014]
- PTO1369 (locus name); Picrophilus torridus [Frick 2014]
- YS103B; uncultured soil bacterium [Lee 2008]

Ki (mM):
- 0.000068 0.0236 mesotrione dependent on the system used, overview. pH and temperature not specified in the publication; Homo sapiens [Garcia 2015]

KM (mM):
- 0.1 4-hydroxyphenylpyruvate mutant K10A, pH 6.5, 37°C; Homo sapiens [Feng 2020]
- 0.1 4-hydroxyphenylpyruvate mutant lacking 17 N-terminal residues, pH 6.5, 37°C; Homo sapiens [Feng 2020]
- 0.18 4-hydroxyphenylpyruvate mutant E12A, pH 6.5, 37°C; Homo sapiens [Feng 2020]
- 0.18 4-hydroxyphenylpyruvate mutant P11A, pH 6.5, 37°C; Homo sapiens [Feng 2020]
- 0.24 4-hydroxyphenylpyruvate wild-type, pH 6.5, 37°C; Homo sapiens [Feng 2020]
- 0.37 4-hydroxyphenylpyruvate mutant lacking 12 N-terminal residues, pH 6.5, 37°C; Homo sapiens [Feng 2020]

Temperature Stability [°C]:
- 54.4 melting temperature, mutant lacking 17 N-terminal residues; Homo sapiens [Feng 2020]
- 56.5 melting temperature, mutant lacking 12 N-terminal residues; Homo sapiens [Feng 2020]
- 56.7 melting temperature, mutant E12A; Homo sapiens [Feng 2020]
- 57.1 melting temperature, wild-type; Homo sapiens [Feng 2020]
- 58 melting temperature, mutant P11A; Homo sapiens [Feng 2020]
- 59.8 melting temperature, mutant K10A; Homo sapiens [Feng 2020]

kcat (1/s):
- 0.7 4-hydroxyphenylpyruvate mutant K10A, pH 6.5, 37°C; Homo sapiens [Feng 2020]
- 0.7 4-hydroxyphenylpyruvate mutant lacking 12 N-terminal residues, pH 6.5, 37°C; Homo sapiens [Feng 2020]
- 1.4 4-hydroxyphenylpyruvate mutant E12A, pH 6.5, 37°C; Homo sapiens [Feng 2020]
- 2.2 4-hydroxyphenylpyruvate mutant lacking 17 N-terminal residues, pH 6.5, 37°C; Homo sapiens [Feng 2020]
- 3.5 4-hydroxyphenylpyruvate mutant P11A, pH 6.5, 37°C; Homo sapiens [Feng 2020]
- 3.7 4-hydroxyphenylpyruvate wild-type, pH 6.5, 37°C; Homo sapiens [Feng 2020]

kcat/KM (1/mM/s):
- 15 4-hydroxyphenylpyruvate wild-type, pH 6.5, 37°C; Homo sapiens [Feng 2020]
- 2 4-hydroxyphenylpyruvate mutant lacking 12 N-terminal residues, pH 6.5, 37°C; Homo sapiens [Feng 2020]
- 20 4-hydroxyphenylpyruvate mutant P11A, pH 6.5, 37°C; Homo sapiens [Feng 2020]
- 22 4-hydroxyphenylpyruvate mutant lacking 17 N-terminal residues, pH 6.5, 37°C; Homo sapiens [Feng 2020]
- 8 4-hydroxyphenylpyruvate mutant E12A, pH 6.5, 37°C; Homo sapiens [Feng 2020]
- 8 4-hydroxyphenylpyruvate mutant K10A, pH 6.5, 37°C; Homo sapiens [Feng 2020]

References:
[Lin 2002] Lin, Y.L.; Huang, J.L.; Wu, C.S.; Liu, H.G.; Yang, D.Y. Design, synthesis, and evaluation of postulated transient intermediate and substrate analogues as inhibitors of 4-hydroxyphenylpyruvate dioxygenase (2002), Bioorg. Med. Chem. Lett., 12, 1709-1713.
[Serre 1999] Serre, L.; Sailland, A.; Sy, D.; Boudec, P.; Rolland, A.; Pebay-Peyroula, E.; Cohen-Addad, C. Crystal structure of Pseudomonas fluorescens 4-hydroxyphenylpyruvate dioxygenase: an enzyme involved in the tyrosine degradation pathway (1999), Structure Fold. Des., 7, 977-988.
[Garcia 2000] Garcia, I.; Job, D.; Matringe, M. Inhibition of p-hydroxyphenylpyruvate dioxygenase by the diketonitrile of isoxaflutole: A case of half-site reactivity (2000), Biochemistry, 39, 7501-7507.
[Kavana 2003] Kavana, M.; Moran, G.R. Interaction of (4-hydroxyphenyl)pyruvate dioxygenase with the specific inhibitor 2-[2-nitro-4-(trifluoromethyl)benzoyl]-1,3-cyclohexanedione (2003), Biochemistry, 42, 10238-10245.
[Borowski 2004] Borowski, T.; Bassan, A.; Siegbahn, P.E. 4-Hydroxyphenylpyruvate dioxygenase: a hybrid density functional study of the catalytic reaction mechanism (2004), Biochemistry, 43, 12331-12342.
[Gunsior 2004] Gunsior, M.; Ravel, J.; Challis, G.L.; Townsend, C.A. Engineering p-hydroxyphenylpyruvate dioxygenase to a p-hydroxymandelate synthase and Evidence for the proposed benzene oxide intermediate in homogentisate formation (2004), Biochemistry, 43, 663-674.
[Falk 2003] Falk, J.; Andersen, G.; Kernebeck, B.; Krupinska, K. Constitutive overexpression of barley 4-hydroxyphenylpyruvate dioxygenase in tobacco results in elevation of the vitamin E content in seeds but not in leaves (2003), FEBS Lett., 540, 35-40.
[Johnson-Winters 2005] Johnson-Winters, K.; Purpero, V.M.; Kavana, M.; Moran, G.R. Accumulation of multiple intermediates in the catalytic cycle of (4-hydroxyphenyl)pyruvate dioxygenase from Streptomyces avermitilis (2005), Biochemistry, 44, 7189-7199.
[Purpero 2006] Purpero, V.M.; Moran, G.R. Catalytic, noncatalytic, and inhibitory phenomena: kinetic analysis of (4-hydroxyphenyl)pyruvate dioxygenase from Arabidopsis thaliana (2006), Biochemistry, 45, 6044-6055.
[Dufourmantel 2007] Dufourmantel, N.; Dubald, M.; Matringe, M.; Canard, H.; Garcon, F.; Job, C.; Kay, E.; Wisniewski, J.P.; Ferullo, J.M.; Pelissier, B.; Sailland, A.; Tissot, G. Generation and characterization of soybean and marker-free tobacco plastid transformants over-expressing a bacterial 4-hydroxyphenylpyruvate dioxygenase which provides strong herbicide tolerance (2007), Plant Biotechnol. J., 5, 118-133.
[Lederer 2005] Lederer, B.; Boeger, P. Recombinant p-hydroxyphenylpyruvate dioxygenase of high activity (2005), Z. Naturforsch. C, 60, 549-556.
[Lee 2008] Lee, C.M.; Yeo, Y.S.; Lee, J.H.; Kim, S.J.; Kim, J.B.; Han, N.S.; Koo, B.S.; Yoon, S.H. Identification of a novel 4-hydroxyphenylpyruvate dioxygenase from the soil metagenome (2008), Biochem. Biophys. Res. Commun., 370, 322-326.
[Loprasert 2007] Loprasert, S.; Whangsuk, W.; Dubbs, J.M.; Sallabhan, R.; Somsongkul, K.; Mongkolsuk, S. HpdR is a transcriptional activator of Sinorhizobium meliloti hpdA, which encodes a herbicide-targeted 4-hydroxyphenylpyruvate dioxygenase (2007), J. Bacteriol., 189, 3660-3664.
[Yang 2007] Yang, H.; Wang, L.; Xie, Z.; Tian, Y.; Liu, G.; Tan, H. The tyrosine degradation gene hppD is transcriptionally activated by HpdA and repressed by HpdR in Streptomyces coelicolor, while hpdA is negatively autoregulated and repressed by HpdR (2007), Mol. Microbiol., 65, 1064-1077.
[Grossmann 2007] Grossmann, K.; Ehrhardt, T. On the mechanism of action and selectivity of the corn herbicide topramezone: a new inhibitor of 4-hydroxyphenylpyruvate dioxygenase (2007), Pest Manag. Sci., 63, 429-439.
[Dayan 2007] Dayan, F.E.; Duke, S.O.; Sauldubois, A.; Singh, N.; McCurdy, C.; Cantrell, C. p-Hydroxyphenylpyruvate dioxygenase is a herbicidal target site for beta-triketones from Leptospermum scoparium (2007), Phytochemistry, 68, 2004-2014.
[Crowell 2008] Crowell, E.F.; McGrath, J.M.; Douches, D.S. Accumulation of vitamin E in potato (Solanum tuberosum) tubers (2008), Transgenic Res., 17, 205-217.
[Molchanov 2009] Molchanov, S.; Gryff-Keller, A. Inhibition of 4-hydroxyphenylpyruvate dioxygenase by 2-[2-nitro-4-(trifluoromethyl)benzoyl]-1,3-cyclohexanedione (2009), Acta Biochim. Pol., 56, 447-454.
[Liang 2008] Liang, Y.; Minami, H.; Sato, F. Isolation of herbicide-resistant 4-hydroxyphenylpyruvate dioxygenase from cultured Coptis japonica cells (2008), Biosci. Biotechnol. Biochem., 72, 3059-3062.
[He 2009] He, P.; Moran, G.R. We two alone will sing: the two-substrate alpha-keto acid-dependent oxygenases (2009), Curr. Opin. Chem. Biol., 13, 436-443.
[Turick 2009] Turick, C.E.; Beliaev, A.S.; Zakrajsek, B.A.; Reardon, C.L.; Lowy, D.A.; Poppy, T.E.; Maloney, A.; Ekechukwu, A.A. The role of 4-hydroxyphenylpyruvate dioxygenase in enhancement of solid-phase electron transfer by Shewanella oneidensis MR-1 (2009), FEMS Microbiol. Ecol., 68, 223-225.
[Dayan 2009] Dayan, F.E.; Singh, N.; McCurdy, C.R.; Godfrey, C.A.; Larsen, L.; Weavers, R.T.; Van Klink, J.W.; Perry, N.B. Beta-triketone inhibitors of plant p-hydroxyphenylpyruvate dioxygenase: modeling and comparative molecular field analysis of their interactions (2009), J. Agric. Food Chem., 57, 5194-5200.
[Xiao 2009] Xiao, Y.; Di, P.; Chen, J.; Liu, Y.; Chen, W.; Zhang, L. Characterization and expression profiling of 4-hydroxyphenylpyruvate dioxygenase gene (Smhppd) from Salvia miltiorrhiza hairy root cultures (2009), Mol. Biol. Rep., 36, 2019-2029.
[Battilana 2009] Battilana, J.; Costantini, L.; Emanuelli, F.; Sevini, F.; Segala, C.; Moser, S.; Velasco, R.; Versini, G.; Stella Grando, M. The 1-deoxy-D: -xylulose 5-phosphate synthase gene co-localizes with a major QTL affecting monoterpene content in grapevine (2009), Theor. Appl. Genet., 118, 653-669.
[Shah 2011] Shah, D.D.; Conrad, J.A.; Heinz, B.; Brownlee, J.M.; Moran, G.R. Evidence for the mechanism of hydroxylation by 4-hydroxyphenylpyruvate dioxygenase and hydroxymandelate synthase from intermediate partitioning in active site variants (2011), Biochemistry, 50, 7694-7704.
[Shah 2013] Shah, D.; Conrad, J.; Moran, G. Intermediate partitioning kinetic isotope effects for the NIH shift of 4-hydroxyphenylpyruvate dioxygenase and the hydroxylation reaction of hydroxymandelate synthase reveal mechanistic complexity (2013), Biochemistry, 52, 6097-6107.
[Raspail 2011] Raspail, C.; Graindorge, M.; Moreau, Y.; Crouzy, S.; Lefebvre, B.; Robin, A.Y.; Dumas, R.; Matringe, M. 4-hydroxyphenylpyruvate dioxygenase catalysis: identification of catalytic residues and production of a hydroxylated intermediate shared with a structurally unrelated enzyme (2011), J. Biol. Chem., 286, 26061-26070.
[Lin 2013] Lin, J.F.; Sheih, Y.L.; Chang, T.C.; Chang, N.Y.; Chang, C.W.; Shen, C.P.; Lee, H.J. The interactions in the carboxyl terminus of human 4-hydroxyphenylpyruvate dioxygenase are critical to mediate the conformation of the final helix and the tail to shield the active site for catalysis (2013), PLoS ONE, 8, e69733.
[Frick 2014] Frick, E.; Spatzal, T.; Gerhardt, S.; Krämer, A.; Einsle, O.; Hüttel, W. Structural and functional characterization of 4-hydroxyphenylpyruvate dioxygenase from the thermoacidophilic archaeon Picrophilus torridus (2014), Extremophiles, 18, 641-651.
[Bally 2011] Bally, J.; Job, C.; Belghazi, M.; Job, D. Metabolic adaptation in transplastomic plants massively accumulating recombinant proteins (2011), PLoS ONE, 6, e25289.
[Rocaboy-Faquet 2014] Rocaboy-Faquet, E.; Noguer, T.; Romdhane, S.; Bertrand, C.; Dayan, F.E.; Barthelmebs, L. Novel bacterial bioassay for a high-throughput screening of 4-hydroxyphenylpyruvate dioxygenase inhibitors (2014), Appl. Microbiol. Biotechnol., 98, 7243-7252 .
[Moran 2014] Moran, G. 4-Hydroxyphenylpyruvate dioxygenase and hydroxymandelate synthase exemplars of the alpha-keto acid dependent oxygenases (2014), Arch. Biochem. Biophys., 544, 58-68 .
[Salerno 2014] Salerno, C.; Zicari, A.; Mari, E.; D'Eufemia, P. Scavenging properties of neutrophil 4-hydroxyphenylpyruvate dioxygenase are based on a hypothesis that does not stand up to scrutiny (2014), Biomed. Pharmacother., 68, 1045-1048 .
[Xu 2014] Xu, Y.L.; Lin, H.Y.; Cao, R.J.; Ming, Z.Z.; Yang, W.C.; Yang, G.F. Pyrazolone-quinazolone hybrids a novel class of human 4-hydroxyphenylpyruvate dioxygenase inhibitors (2014), Bioorg. Med. Chem., 22, 5194-5211 .
[Xu 2015] Xu, Y.L.; Lin, H.Y.; Ruan, X.; Yang, S.G.; Hao, G.F.; Yang, W.C.; Yang, G.F. Synthesis and bioevaluation of pyrazole-benzimidazolone hybrids as novel human 4-hydroxyphenylpyruvate dioxygenase inhibitors (2015), Eur. J. Med. Chem., 92, 427-438 .
[Garcia 2015] Garcia, P.; Moreau, A.; Ierich, J.; Vig, A.; Higa, A.; Oliveira, G.; Abdalla, F.; Hausen, M.; Leite, F. A nanobiosensor based on 4-hydroxyphenylpyruvate dioxygenase enzyme for mesotrione detection (2015), IEEE Sens. J., 15, 2106-2113 .
[Kramer 2014] Kramer, C.M.; Launis, K.L.; Traber, M.G.; Ward, D.P. Vitamin E levels in soybean (Glycine max (L.) Merr.) expressing a p-hydroxyphenylpyruvate gene from oat (Avena sativa L.) (2014), J. Agric. Food Chem., 62, 3453-3457 .
[Wang 2015a] Wang, D.W.; Lin, H.Y.; Cao, R.J.; Chen, T.; Wu, F.X.; Hao, G.F.; Chen, Q.; Yang, W.C.; Yang, G.F. Synthesis and herbicidal activity of triketone-quinoline hybrids as novel 4-hydroxyphenylpyruvate dioxygenase inhibitors (2015), J. Agric. Food Chem., 63, 5587-5596 .
[Wang 2016] Wang, D.W.; Lin, H.Y.; He, B.; Wu, F.X.; Chen, T.; Chen, Q.; Yang, W.C.; Yang, G.F. An efficient one-pot synthesis of 2-(aryloxyacetyl)cyclohexane-1,3-diones as herbicidal 4-hydroxyphenylpyruvate dioxygenase inhibitors (2016), J. Agric. Food Chem., 64, 8986-8993 .
[Wojcik 2014] Wojcik, A.; Broclawik, E.; Siegbahn, P.E.; Lundberg, M.; Moran, G.; Borowski, T. Role of substrate positioning in the catalytic reaction of 4-hydroxyphenylpyruvate dioxygenase - a QM/MM study (2014), J. Am. Chem. Soc., 136, 14472-14485 .
[Silva 2015] Silva, T.; Dos Santos Pires, M.; De Castro, A.; Da Cunha, E.; Caetano, M.; Ramalho, T. Molecular insight into the inhibition mechanism of plant and rat 4-hydroxyphenylpyruvate dioxygenase by molecular docking and DFT calculations (2015), Med. Chem. Res., 24, 3958-3971 .
[Wang 2015b] Wang, D.W.; Lin, H.Y.; Cao, R.J.; Ming, Z.Z.; Chen, T.; Hao, G.F.; Yang, W.C.; Yang, G.F. Design, synthesis and herbicidal activity of novel quinazoline-2,4-diones as 4-hydroxyphenylpyruvate dioxygenase inhibitors (2015), Pest Manag. Sci., 71, 1122-1132 .
[Chiari 2015] Chiari, M.E.; Tosoni, L.; Joray, M.B.; Diaz Napal, G.N.; Palacios, S.M.; Ruiz, G.M.; Vera, D.M.; Carpinella, M.C. The inhibitory activity of plants from central Argentina on p-hydroxyphenylpyruvate dioxygenase. Isolation and mechanism of inhibition of a flavanone from Flourensia oolepis (2015), Planta Med., 81, 1382-1391 .
[Jiang 2017] Jiang, J.; Chen, Z.; Ban, L.; Wu, Y.; Huang, J.; Chu, J.; Fang, S.; Wang, Z.; Gao, H.; Wang, X. p-Hydroxyphenylpyruvate dioxygenase from Medicago sativa is involved in vitamin E biosynthesis and abscisic acid-mediated seed germination (2017), Sci. Rep., 7, 40625 .
[Qiao 2019] Qiao, Y.; Wang, J.; Wang, H.; Chai, B.; Rao, C.; Chen, X.; Du, S. 4-Hydroxyphenylpyruvate dioxygenase thermolability is responsible for temperature-dependent melanogenesis in Aeromonas salmonicida subsp. salmonicida (2019), Appl. Environ. Microbiol., 85, e01926 .
[Shan 2019] Shan, C.; Lu, Z.; Li, Z.; Sheng, H.; Fan, J.; Qi, Q.; Liu, S.; Zhang, S. 4-Hydroxyphenylpyruvate dioxygenase promotes lung cancer growth via pentose phosphate pathway (PPP) flux mediated by LKB1-AMPK/HDAC10/G6PD axis (2019), Cell Death Dis., 10, 525 .
[Lin 2019a] Lin, H.Y.; Yang, J.F.; Wang, D.W.; Hao, G.F.; Dong, J.Q.; Wang, Y.X.; Yang, W.C.; Wu, J.W.; Zhan, C.G.; Yang, G.F. Molecular insights into the mechanism of 4-hydroxyphenylpyruvate dioxygenase inhibition enzyme kinetics, X-ray crystallography and computational simulations (2019), FEBS J., 286, 975-990 .
[Fu 2019] Fu, Y.; Zhang, D.; Zhang, S.Q.; Liu, Y.X.; Guo, Y.Y.; Wang, M.X.; Gao, S.; Zhao, L.X.; Ye, F. Discovery of N-aroyl diketone/triketone derivatives as novel 4-hydroxyphenylpyruvate dioxygenase inhibiting-based herbicides (2019), J. Agric. Food Chem., 67, 11839-11847 .
[Liu 2020] Liu, B.; Peng, Q.; Sheng, M.; Ni, H.; Xiao, X.; Tao, Q.; He, Q.; He, J. Isolation and characterization of a topramezone-resistant 4-hydroxyphenylpyruvate dioxygenase from Sphingobium sp. TPM-19 (2020), J. Agric. Food Chem., 68, 1022-1029 .
[Feng 2020] Feng, A.N.; Huang, C.W.; Lin, C.H.; Chang, Y.L.; Ni, M.Y.; Lee, H.J. Role of the N-terminus in human 4-hydroxyphenylpyruvate dioxygenase activity (2020), J. Biochem., 167, 315-322 .
[Liang 2018] Liang, W.; Zhang, W.; Shao, Y.; Zhao, X.; Li, C. Dual functions of a 4-hydroxyphenylpyruvate dioxygenase for Vibrio splendidus survival and infection (2018), Microb. Pathog., 120, 47-54 .
[Kohlhase 2018] Kohlhase, D.R.; Edwards, J.W.; Owen, M.D.K. Inheritance of 4-hydroxyphenylpyruvate dioxygenase inhibitor herbicide resistance in an Amaranthus tuberculatus population from Iowa, USA (2018), Plant Sci., 274, 360-368 .